Enzyme: (R)-dichlorprop dioxygenase (2-oxoglutarate)
EC 1.14.11.44
Class: Oxidoreductases > Acting on paired donors, with incorporation or reduction of molecular oxygen > With 2-oxoglutarate as one donor, and incorporation of one atom of oxygen into each donor
Systematic name: (R)-2-(4-chloro-2-methylphenoxy)propanoate,2-oxoglutarate:oxygen oxidoreductase (pyruvate-forming)
Also called: RdpA; alpha-ketoglutarate-dependent (R)-dichlorprop dioxygenase; (R)-phenoxypropionate/alpha-ketoglutarate-dioxygenase; 2-oxoglutarate-dependent (R)-dichlorprop dioxygenase; (R)-mecoprop dioxygenase; 2-oxoglutarate-dependent (R)-mecoprop dioxygenase

Reaction
(1) (R)-2-(4-chloro-2-methylphenoxy)propanoate + 2-oxoglutarate + O2 = 4-chloro-2-methylphenol + pyruvate + succinate + CO2
(2) (R)-(2,4-dichlorophenoxy)propanoate + 2-oxoglutarate + O2 = 2,4-dichlorophenol + pyruvate + succinate + CO2

Reactions in KEGG
Mecoprop-P + 2-Oxoglutarate + Oxygen <=> 4-Chloro-2-methylphenol + Pyruvate + Succinate + CO2 (R10539)
(R)-(2,4-Dichlorophenoxy)propanoate + 2-Oxoglutarate + Oxygen <=> 2,4-Dichlorophenol + Pyruvate + Succinate + CO2 (R10542)

Substrates
(R)-2-(4-chloro-2-methylphenoxy)propanoate; 2-oxoglutarate; O2; (R)-(2,4-dichlorophenoxy)propanoate

Products
4-chloro-2-methylphenol; pyruvate; succinate; CO2; 2,4-dichlorophenol

Comment
Fe2+-dependent enzyme. The enzymes from the Gram-negative bacteria Delftia acidovorans MC1 and Sphingomonas herbicidovorans MH are involved in the degradation of the (R)-enantiomer of the phenoxyalkanoic acid herbicides mecoprop and dichlorprop [1,2].

Orthologs
(R)-dichlorprop dioxygenase (2-oxoglutarate) (rdpA, K21729)

History
EC 1.14.11.44 created 2013

References
Westendorf A et al. The two enantiospecific dichlorprop/alpha-ketoglutarate-dioxygenases from Delftia acidovorans MC1--protein and sequence data of RdpA and SdpA. Microbiol Res 157:317-22 (2002) PMID:12501996
Muller TA et al. Purification and characterization of two enantioselective alpha-ketoglutarate-dependent dioxygenases, RdpA and SdpA, from Sphingomonas herbicidovorans MH. Appl Environ Microbiol 72:4853-61 (2006) PMID:16820480
Muller TA et al. Structural basis for the enantiospecificities of R- and S-specific phenoxypropionate/alpha-ketoglutarate dioxygenases. Protein Sci 15:1356-68 (2006) PMID:16731970
